Mechanism of bilateral sympathetic stellate ganglionectomy (SGX) on cardiac ECM remodeling in rats with chronic volume overload
Impact of Bilateral Sympathetic Stellate Ganglionectomy on TGF-β1 Signaling Pathway in Rats With Chronic Volume Overload. Mingjing Zhang, et al. Front Physiol. 2020;11:375. PMC7240126, F7

Potential mechanism of bilateral sympathetic stellate ganglionectomy (SGX) on cardiac ECM remodeling in rats with chronic volume overload.

Text mining of the figure suggests these Homo sapiens genes: FGFR3, TGFB1
